MNXR188665: phenolphthiocerol synthesis

Reaction: S-adenosyl-L-homocysteine + NADP(+) + Phenolphtiocerol = S-adenosyl-L-methionine + NADPH + Phenolic phthiodiolone
Not balanced or not checked.
Compounds:
- S-adenosyl-L-homocysteine (MNXM1102167; chebi:57856), C14H20N6O5S, charge 0, SMILES NC1=NC=NC2=C1N=CN2[C@@H]1O[C@H](CSCC[C@H]([NH3+])C(=O)[O-])[C@@H](O)[C@H]1O
- NADP(+) (MNXM5; chebi:58349), C21H25N7O17P3, charge -3, SMILES NC(=O)C1=CC=C[N+]([C@@H]2O[C@H](COP(=O)([O-])OP(=O)([O-])OC[C@H]3O[C@@H](N4C=NC5=C4N=CN=C5N)[C@H](OP(=O)([O-])[O-])[C@@H]3O)[C@@H](O)[C@H]2O)=C1
- Phenolphtiocerol (MNXM7643; biggM:pphthiocerol)
- S-adenosyl-L-methionine (MNXM1363767; chebi:59789), C15H23N6O5S, charge 1, SMILES C[S+](CC[C@H]([NH3+])C(=O)[O-])C[C@H]1O[C@@H](N2C=NC3=C2N=CN=C3N)[C@H](O)[C@@H]1O
- NADPH (MNXM738702; chebi:57783), C21H26N7O17P3, charge -4, SMILES NC(=O)C1=CN([C@@H]2O[C@H](COP(=O)([O-])OP(=O)([O-])OC[C@H]3O[C@@H](N4C=NC5=C4N=CN=C5N)[C@H](OP(=O)([O-])[O-])[C@@H]3O)[C@@H](O)[C@H]2O)C=CC1
- Phenolic phthiodiolone (MNXM7642; biggM:pphthdl)

The same reaction in each source database:
- BiGG PHTHS2: S-Adenosyl-L-homocysteine + Nicotinamide adenine dinucleotide phosphate + Phenolphtiocerol = S-Adenosyl-L-methionine + Nicotinamide adenine dinucleotide phosphate - reduced + Phenolic phthiodiolone
- ModelSEED rxn10691 (phenolphthiocerol synthesis; PHTHS2): NADPH + S-Adenosyl-L-methionine + phenolic phthiodiolone = NADP + S-Adenosyl-homocysteine + phenolphtiocerol
